Drug: Sodium citrate hydrate (JP18)
KEGG drug D01781
Also called: Trisodium citrate dihydrate; Tricitrasol (TN)

[Properties]
- Formula: C6H5O7. 2H2O. 3Na
- Exact mass: 293.9940
- Mol weight: 294.10

[Efficacy]
- Anticoagulant, Pharmaceutic aid (buffering agent, flavor)

[Classification]
- Anatomical Therapeutic Chemical (ATC) classification > B BLOOD AND BLOOD FORMING ORGANS > B05 BLOOD SUBSTITUTES AND PERFUSION SOLUTIONS > B05C IRRIGATING SOLUTIONS > B05CB Salt solutions > B05CB02 Sodium citrate
- Therapeutic category of drugs in Japan > 3  Agents affecting metabolism > 33  Blood and body fluid agents > 333  Anticoagulants > 3331  Sodium citrates for transfusion
- Therapeutic category of drugs in Japan > 7  Agents not mainly for therapeutic purpose > 71  Dispensing medicines > 714  Flavorings, deodorants, coloring agents > 7149  Others
- Therapeutic category of drugs in Japan > 7  Agents not mainly for therapeutic purpose > 71  Dispensing medicines > 719  Miscellaneous > 7190  Miscellaneous
- Risk category of Japanese OTC drugs > Third-class OTC drugs > Inorganic and organic chemicals > Anhydrous citric acid
- Drugs listed in the Japanese Pharmacopoeia > Chemicals

[Comment]
- Same as: C13249
- Therapeutic category: 3331 7149 7190
- ATC code: B05CB02
- Chemical structure group: DG00187
- Product (DG00187): D01781<JP/US>
- Product (mixture): D02953<US> D02955<US> D04978<JP> D05624<JP> D08741<JP>

[Cross-references]
- CAS: 6132-04-3
- PubChem: 7848843
- LigandBox: D01781
